Reaction: 2-oxoglutarate (MNXM1368744) + 4-aminobutanoate (MNXM192) = succinate semialdehyde (MNXM172) + L-glutamate (MNXM741173)
Mass and charge balanced.
Compounds:
- 2-oxoglutarate (MNXM1368744; chebi:16810), C5H4O5, charge -2, SMILES O=C([O-])CCC(=O)C(=O)[O-]
- 4-aminobutanoate (MNXM192; chebi:59888), C4H9NO2, charge 0, SMILES [NH3+]CCCC(=O)[O-]
- succinate semialdehyde (MNXM172; chebi:57706), C4H5O3, charge -1, SMILES O=CCCC(=O)[O-]
- L-glutamate (MNXM741173; chebi:29985), C5H8NO4, charge -1, SMILES [NH3+][C@@H](CCC(=O)[O-])C(=O)[O-]

The same reaction in each source database:
- BiGG: L-Glutamate + Succinic semialdehyde = 4-Aminobutanoate + 2-Oxoglutarate
- KEGG: 4-Aminobutanoate + 2-Oxoglutarate <=> Succinate semialdehyde + L-Glutamate
- MetaCyc: 4-aminobutanoate + 2-oxoglutarate <=> succinate semialdehyde + L-glutamate
- Rhea: 4-aminobutanoate + 2-oxoglutarate = succinate semialdehyde + L-glutamate
- SABIO-RK: 2-Oxoglutarate + 4-Aminobutanoate = L-Glutamate + Succinate semialdehyde
- ModelSEED: 2-Oxoglutarate + GABA = L-Glutamate + 4-Oxobutanoate
- VMH: 2-Oxoglutarate + 4-Aminobutanoate => L-glutamate + Succinic semialdehyde

Names: 4-aminobutyrate transaminase; 4-aminobutyrate transaminase, reversible (mitochondrial); 4-aminobutanoate:2-oxoglutarate aminotransferase; 4-Aminobutanoate:2-oxoglutarate aminotransferase; 4-aminobutyrate aminotransferase; 4-aminobutyrate transaminase (2-oxoglutarate dependent); 4-aminobutyrate-2-ketoglutarate aminotransferase; 4-aminobutyrate-2-oxoglutarate aminotransferase; 4-aminobutyrate-2-oxoglutarate transaminase; 4-aminobutyric acid 2-ketoglutaric acid aminotransferase; 4-aminobutyric acid aminotransferase; GABA aminotransferase; GABA transaminase; GABA transferase; GABA-2-oxoglutarate aminotransferase; GABA-2-oxoglutarate transaminase; GABA-alpha-ketoglutarate aminotransferase; GABA-alpha-ketoglutarate transaminase; GABA-alpha-ketoglutaric acid transaminase; GABA-alpha-oxoglutarate aminotransferase; GABA-oxoglutarate aminotransferase; GABA-oxoglutarate transaminase; GabT; R01648; aminobutyrate aminotransferase; aminobutyrate transaminase; beta-alanine aminotransferase; beta-alanine--oxoglutarate aminotransferase; beta-alanine-oxoglutarate aminotransferase; beta-alanine-oxoglutarate transaminase; gamma-amino-N-butyrate transaminase; gamma-aminobutyrate aminotransaminase; gamma-aminobutyrate transaminase; gamma-aminobutyrate-alpha-ketoglutarate aminotransferase; gamma-aminobutyrate-alpha-ketoglutarate transaminase; gamma-aminobutyrate:alpha-oxoglutarate aminotransferase; gamma-aminobutyric acid aminotransferase; gamma-aminobutyric acid pyruvate transaminase; gamma-aminobutyric acid transaminase; gamma-aminobutyric acid-2-oxoglutarate transaminase
EC numbers: 2.6.1.19 (4-aminobutyrate--2-oxoglutarate transaminase)
Source identifiers: BiGG ABTA, BiGG ABTArm, KEGG R01648, MetaCyc GABATRANSAM-RXN, Rhea 23352, SABIO-RK 1785, ModelSEED rxn01204, ModelSEED rxn19742, ModelSEED rxn27867, VMH ABTA, VMH ABTAr, VMH ABTArm
MetaNetX MNXR95186
